Organism: Homo sapiens
Source: DIANA-TarBase

Experimentally supported targets (172):
ABCC1, ACTR3, ADNP, AIP, AMFR, APLP2, APP, ARF3, ARF4, ARFGEF2, ARID1A, ARID5B, ASAP2, ASF1B, ATG7, ATP5MJ, B4GALT5, BCAT1, BHLHE40, BRD2, BRD4, CACUL1, CALM2, CCL7, CD59,
CDC50A, CHD3, CHP1, CLSTN1, CNOT1, COL5A2, CRIM1, CS, CSNK1A1, DACH1, DCTN1, DCUN1D4, DDX47, DHX16, DNAJC5, DPYSL3, EFNA1, EIF1, ELK4, EPM2AIP1, FAM3C, FBN1, FKBP1A, FMC1-LUC7L2, FMNL2,
FSCN1, GIT1, GLG1, GLOD4, GLS, GNA11, GOLM2, GPR176, GRB10, HACL2, HCFC1, HHIP, HMGXB3, HNRNPD, HNRNPDL, HNRNPU, HSPA13, HSPD1, ID1, INO80, IRS2, KBTBD6, KBTBD8, KIAA1191, KLF6,
KPNA2, KRABD4, LAMC1, LARP4B, LRCH4, LYSMD2, MACROH2A1, MARCHF7, MAX, MGST1, MMRN1, MSL2, MYH9, MYL12B, NCKAP1, NINJ1, NMT1, NUCKS1, OGA, OLFM4, OSGEP, OST4, OTUD4, PCDH1, PDHA1,
PEX14, PHACTR2, PHF2, PIM3, PITPNB, PMPCB, POGLUT3, POU2F1, PPP2R2A, PSMA5, PTER, PTGS2, RAB11A, RAB35, RAB8A, RBM3, RGL2, RHOBTB3, RMND5A, RNASE1, RNF11, RNF40, RPRD1B, RTF1, RUNX1,
RUVBL1, SAMD8, SAR1B, SCD, SEC14L1, SEH1L, SELENOT, SET, SHC1, SKI, SLC38A2, SLFN5, SNRNP40, SPOCK1, SRP72, SSR1, SSR3, STMN1, SYNCRIP, SYT16, TAF6, THAP12, THBS1, TM4SF1, TRA2B,
TSC22D1, TSPAN14, TTC33, UBE2H, UBR3, ULK1, VDAC2, WWP2, XPO1, YEATS2, YWHAB, ZC3H12C, ZC3H7B, ZFP36L1, ZFR2, ZNF107, ZNF207, ZNF367, ZNF443, ZNF521, ZNF548, ZNF736

microRNA: hsa-let-7a-3p
